RHEA:72759: anthocyanin A6 + malonyl-CoA = anthocyanin A8 + CoA

Participants:
- anthocyanin A6 [cyanidin 3-O-[6-O-(4-O-β-D-glucosyl-p-coumaroyl)-2-O-(β-D-xylosyl)-β-D-glucosyl]-5-O-β-D-glucoside]: CHEBI:192528; formula C47H54O27, charge 0; SMILES O=C(/C=C/c1ccc(O[C@@H]2O[C@H](CO)[C@@H](O)[C@H](O)[C@H]2O)cc1)OC[C@H]1O[C@@H](Oc2cc3c(O[C@@H]4O[C@H](CO)[C@@H](O)[C@H](O)[C@H]4O)cc([O-])cc3[o+]c2-c2ccc(O)c(O)c2)[C@H](O[C@@H]2OC[C@@H](O)[C@H](O)[C@H]2O)[C@@H](O)[C@@H]1O
- malonyl-CoA [malonyl-CoA(5−)]: CHEBI:57384; formula C24H33N7O19P3S, charge -5; SMILES CC(C)(COP(=O)([O-])OP(=O)([O-])OC[C@H]1O[C@@H](n2cnc3c(N)ncnc32)[C@H](O)[C@@H]1OP(=O)([O-])[O-])[C@@H](O)C(=O)NCCC(=O)NCCSC(=O)CC(=O)[O-]
- anthocyanin A8 [cyanidin 3-O-[6-O-(4-O-β-D-glucosyl-p-coumaroyl)-2-O-(β-D-xylosyl)-β-D-glucosyl]-5-O-(6-O-malonyl-β-D-glucoside)(1−)]: CHEBI:72650; formula C50H55O30, charge -1; SMILES O=C([O-])CC(=O)OC[C@H]1O[C@@H](Oc2cc([O-])cc3[o+]c(-c4ccc(O)c(O)c4)c(O[C@@H]4O[C@H](COC(=O)/C=C/c5ccc(O[C@@H]6O[C@H](CO)[C@@H](O)[C@H](O)[C@H]6O)cc5)[C@@H](O)[C@H](O)[C@H]4O[C@@H]4OC[C@@H](O)[C@H](O)[C@H]4O)cc23)[C@H](O)[C@@H](O)[C@@H]1O
- CoA [coenzyme A(4−)]: CHEBI:57287; formula C21H32N7O16P3S, charge -4; SMILES CC(C)(COP(=O)([O-])OP(=O)([O-])OC[C@H]1O[C@@H](n2cnc3c(N)ncnc32)[C@H](O)[C@@H]1OP(=O)([O-])[O-])[C@@H](O)C(=O)NCCC(=O)NCCS
Reaction SMILES (left to right): O=C(/C=C/C1=CC=C(O[C@@H]2O[C@H](CO)[C@@H](O)[C@H](O)[C@H]2O)C=C1)OC[C@H]1O[C@@H](OC2=CC3=C(C=C([O-])C=C3O[C@@H]3O[C@H](CO)[C@@H](O)[C@H](O)[C@H]3O)[O+]=C2C2=CC(O)=C(O)C=C2)[C@H](O[C@@H]2OC[C@@H](O)[C@H](O)[C@H]2O)[C@@H](O)[C@@H]1O.CC(C)(COP(=O)([O-])OP(=O)([O-])OC[C@H]1O[C@@H](N2C=NC3=C2N=CN=C3N)[C@H](O)[C@@H]1OP(=O)([O-])[O-])[C@@H](O)C(=O)NCCC(=O)NCCSC(=O)CC(=O)[O-]>>O=C([O-])CC(=O)OC[C@H]1O[C@@H](OC2=CC([O-])=CC3=C2C=C(O[C@@H]2O[C@H](COC(=O)/C=C/C4=CC=C(O[C@@H]5O[C@H](CO)[C@@H](O)[C@H](O)[C@H]5O)C=C4)[C@@H](O)[C@H](O)[C@H]2O[C@@H]2OC[C@@H](O)[C@H](O)[C@H]2O)C(C2=CC(O)=C(O)C=C2)=[O+]3)[C@H](O)[C@@H](O)[C@@H]1O.CC(C)(COP(=O)([O-])OP(=O)([O-])OC[C@H]1O[C@@H](N2C=NC3=C2N=CN=C3N)[C@H](O)[C@@H]1OP(=O)([O-])[O-])[C@@H](O)C(=O)NCCC(=O)NCCS
Status: approved, chemically balanced.

Enzymes curated in Swiss-Prot (1 proteins, 1 organisms):
- Arabidopsis thaliana (Mouse-ear cress): 5MAT, Malonyl-CoA:anthocyanidin 5-O-glucoside-6''-O-malonyltransferase (Q9LJB4; physiological direction left-to-right; experimental; PMID:17292360, PMID:17425720)

Literature: PMID:17292360
